MNXR99588: Mycobactin Fe transfer

Reaction: Fe(2+) (MNXM1370983) + a mycobactin (MNXM62700) = Iron(II) mycobactin T (MNXM5791)
Not balanced or not checked.
Compounds:
- Fe(2+) (MNXM1370983; chebi:29033), Fe, charge 2, SMILES [Fe+2]
- a mycobactin (MNXM62700; metacycM:CPD-18345), C38H56N5O10*, charge 0, SMILES [*]CCCCCCCCCC/C=C/C(=O)N(O)CCCCC(NC(=O)C1COC(C2=CC=CC=C2O)=N1)C(=O)OCCC(=O)NC1CCCCN(O)C1=O
- Iron(II) mycobactin T (MNXM5791; biggM:fmcbtt)

The same reaction in each source database:
- BiGG FETRANS: Fe2+ mitochondria + Mycobactin T = Iron(II) mycobactin T
- ModelSEED rxn10798 (Mycobactin Fe transfer; FETRANS): Iron(II) mycobactin T = 2 H+ + Fe+2 + mycobactin T
